Organism: Gallus gallus
Source: PhosphoSitePlus regulatory sites

Modified sites with a known effect (3):
- T72 phosphorylation: FSELDNAtPRVMLRK | domain CENP-T_N | function: molecular association, regulation | protein binding: SPC25 (induced); SPBC24 (induced) | PMID 23334297
- S88 phosphorylation: IQNQPQVsPLALQTV | domain CENP-T_N | function: molecular association, regulation | protein binding: SPC25 (induced); SPBC24 (induced) | PMID 23334297
- T184 phosphorylation: GSVMAPDtVEKRGLL | domain CENP-T_N | function: molecular association, regulation | protein binding: SPC25 (induced); SPBC24 (induced) | note: Fluorescence polarization, phospho-mimetic showed 65-fold increased affinity | PMID 30420662

Protein: CENPT (centromere protein T)
Protein type: DNA replication
UniProt: F1NPG5
